Na+/H+ antiporter NhaP (nhaP, PA3887)

Organism: Pseudomonas aeruginosa PAO1
Location: Cytoplasmic Membrane
General function: transport, transmembrane transport, cation transport
Specific function: solute:proton antiporter activity